The Viral Glycoprotein N (GN; UL49.5) TAP Inhibitor (GN-I) Family (TC 8.B.25)
============================================================

Transporter Classification Database family. Class 8: Accessory Factors Involved in Transport; subclass 8.B: Ribosomally synthesized protein/peptide toxins/agonists that target channels and carriers.

TAP translocates virus-derived peptides from the cytosol into the endoplasmic reticulum, where the peptides are loaded onto MHC class I molecules. This process is crucial for the detection of virus-infected cells by CTL that recognize the MHC class I-peptide complexes at the cell surface (Verweij et al. 2008). The varicellovirus bovine herpesvirus 1 encodes a protein, UL49.5 or GN-1, that acts as a potent inhibitor of TAP (TC# 3.A.1.209.1). UL49.5 acts in two ways: 1) by blocking conformational changes of TAP required for the translocation of peptides into the endoplasmic reticulum, and 2) by targeting TAP1 and TAP2 for proteasomal degradation. TAP is the target of UL49.5 within the peptide-loading complex. The presence of TAP1 and TAP2 is required for efficient interaction with UL49.5. The 6+6 trans-membrane core complex of TAP is sufficient for UL49.5 to interact with TAP and block its function. However, UL49.5-induced inhibition of peptide transport was most efficient in cells expressing full-length TAP1 and TAP2. Inhibition by UL49.5 appeared to be independent of the presence of other peptide-loading complex components, including tapasin (Verweij et al. 2008). The N-terminus of the HSV-1-encoded UL49.5 adopts a highly flexible, unordered structure in the extracellular part due to the presence of a large number of proline and glycine residues (Karska et al. 2023). In contrast to the BoHV-1-encoded homolog, the transmembrane region of the HSV-1-encoded UL49.5 is formed by a single long transmembrane alpha-helix, rather than two helices oriented perpendicularly, while the cytoplasmic part of the protein (C-terminus) has a short unordered structure (Karska et al. 2023).